Organism: Homo sapiens
Source: CORUM
Purification: coimmunoprecipitation
Reference: PMID 16111639

Subunits (3):
- RAP1A (RAP1A, member of RAS oncogene family): Ras-related protein Rap-1A
- PKD1 (polycystin 1, transient receptor potential channel interacting): Polycystin-1
- ITGB1 (integrin subunit beta 1): Integrin beta-1

Complex: ITGB1-RAP1A-PKD1 complex
The authors propose a novel adaptor protein function for PKD1 in regulating integrin functional activity in T cells that involves rapid, transient membrane translocation of both PKD1 and Rap1 to beta-1 integrins.
Functions: regulation of integrin activation
